Regulator: HNF1A
Type: protein
Organism: Homo sapiens
Identifier: P20823
Protein name: Hepatocyte nuclear factor 1-alpha

Targets:
1. HNF1A increases the expression of AFP by transcriptional regulation (indirect). PMID 7549116, PMID 11314020, PMID 9792724
2. HNF1A increases the expression of AKR1C4 by transcriptional regulation (indirect). PMID 2044952
3. HNF1A increases the expression of ALDOB by transcriptional regulation (indirect). PMID 8383844
4. HNF1A increases the expression of Aldolase (protein family) by transcriptional regulation (indirect). PMID 8383844
5. HNF1A increases the expression of CDH17 by transcriptional regulation. PMID 20568120
6. HNF1A increases the expression of IGF1 by transcriptional regulation. PMID 10050749
7. HNF1A increases the expression of SLC22A10 by transcriptional regulation. PMID 20829431
8. HNF1A increases the expression of SLC22A9 by transcriptional regulation. PMID 20829431
9. HNF1A increases the expression of SLCO1B3 by transcriptional regulation. PMID 16741617
10. HNF1A increases the expression of UGT1A1 by transcriptional regulation (indirect). PMID 18172616
11. HNF1A increases the expression of UGT1A10 by transcriptional regulation. PMID 15044625
12. HNF1A increases the expression of UGT1A8 by transcriptional regulation. PMID 15044625
13. HNF1A increases the expression of UGT1A9 by transcriptional regulation. PMID 15044625